One subsystem of Human-GEM, a genome-scale metabolic model of Homo sapiens: 42 reactions and 45 genes.

- 2-oxoadipate + glutamate <-> AKG + L-2-aminoadipate in the cytosol. L-2-aminoadipate:2-oxoglutarate aminotransferase (EC 2.6.1.39), encoded by AADAT. PMID 8087205. KEGG R01939; MetaNetX MNXR95160.
- AKG + gamma-butyrobetaine + O2 -> CO2 + L-carnitine + succinate in the cytosol. gamma-butyrobetaine dioxygenase (gamma-butyrobetaine) (EC 1.14.11.1), encoded by BBOX1. KEGG R02397; MetaNetX MNXR153089.
- 1-piperideine-6-carboxylate + H+ + H2O <-> 2-aminoadipate 6-semialdehyde in the cytosol. (S)-2-amino-6-oxohexanoate hydro-lyase (spontaneous) (EC 1.14.17.1), no gene assigned. PMID 3443096, 7759508, 9763470. KEGG R02317; MetaNetX MNXR147607.
- 2-aminoadipate 6-semialdehyde + H2O + NAD+ -> 2 H+ + L-2-aminoadipate + NADH in the cytosol. L-2-aminoadipate-6-semialdehyde:NAD+ 6-oxidoreductase (EC 1.2.1.31), encoded by ALDH7A1. PMID 2160277. KEGG R03102; MetaNetX MNXR151528.
- 3-hydroxy-N6,N6,N6-trimethyl-L-lysine -> 4-trimethylammoniobutanal + glycine in the cytosol. serine hydroxymethyltransferase (3-hydroxy-N6,N6,N6-trimethyl-L-lysine) (EC 2.1.2.1), encoded by SHMT1. MetaNetX MNXR100143.
- 4-trimethylammoniobutanal + H2O + NAD+ -> gamma-butyrobetaine + 2 H+ + NADH in the cytosol. 4-Trimethylammoniobutanal:NAD+ 1-oxidoreductase (EC 1.2.1.47), encoded by ALDH9A1. Rhea 17985; KEGG R03283; MetaNetX MNXR104876.
- [protein]-L-lysine + AKG + O2 -> CO2 + procollagen-5-hydroxy-L-lysine + succinate in the endoplasmic reticulum. [procollagen]-L-lysine,2-oxoglutarate:oxygen oxidoreductase (5-hydroxylating) (EC 1.14.11.4), encoded by PLOD1 or PLOD3 or PLOD2. KEGG R03376.
- procollagen-5-hydroxy-L-lysine + UDP-galactose -> 5-(D-galactosyloxy)-L-lysine-procollagen + H+ + UDP in the endoplasmic reticulum. UDP-alpha-D-galactose:procollagen-5-hydroxy-L-lysine D-galactosyltransferase (EC 2.4.1.50), encoded by PLOD3 or COLGALT1 or COLGALT2. KEGG R03380; MetaNetX MNXR108131. COLGALT1 and COLGALT2 are the dedicated galactosyltransferases. PLOD3 has this activity in vitro (doi:10.1016/s0945-053x(02)00071-9) and UniProt lists a redundant role, but one study found no activity of the human enzymes (doi:10.1128/mcb.02085-07), so PLOD3 is a secondary enzyme here.
- 5-(D-galactosyloxy)-L-lysine-procollagen + UDP-glucose -> 1,2-D-glucosyl-5-D-(galactosyloxy)-L-lysine-procollagen + H+ + UDP in the endoplasmic reticulum. UDPglucose:5-(D-galactosyloxy)-L-lysine-procollagen D-glucosyltransferase (EC 2.4.1.66), encoded by PLOD3. KEGG R04491; MetaNetX MNXR152390.
- FAD + H2O + lysine -> 6-amino-2-oxohexanoate + FADH2 + H+ + NH3 in the peroxisome. L-lysine:oxygen 2-oxidoreductase (deaminating), no gene assigned. KEGG R00447.
- 6-amino-2-oxohexanoate -> delta1-piperideine-2-carboxylate + H2O in the peroxisome. 6-amino-2-oxohexanoate to delta1-piperideine-2-carboxylate conversion, no gene assigned. Rhea 31067; KEGG R04175; MetaNetX MNXR95853.
- delta1-piperideine-2-carboxylate + H+ + NADH -> L-pipecolate + NAD+ in the peroxisome. L-pipecolate:NAD+ 2-oxidoreductase, no gene assigned. Rhea 30807; KEGG R02201; MetaNetX MNXR94712.
- FAD + L-pipecolate -> 1-piperideine-6-carboxylate + FADH2 + H+ in the peroxisome. L-Pipecolate:oxygen 1,6-oxidoreductase (EC 1.5.3.1, 1.5.3.7), encoded by PIPOX. KEGG R02204.
- [protein]-L-lysine + SAM -> H+ + histone-N6-methyl-L-lysine + SAH in the nucleus. [histone H3]-lysine(4) N-trimethyltransferase ([protein]-L-lysine to histone-N6-methyl-L-lysine) (EC 2.1.1.354), encoded by (KMT2C and KMT2B) or (KMT2C and KMT2D) or SETD1A or SUV39H1 or DOT1L or EZH2 or EZH1 or NSD2 or KMT5B or ASH1L or KMT2A or KMT5C or SETDB2 or SETD1B or SETDB1 or SETD7 or NSD3 or SUV39H2 or NSD1 or SETMAR or EHMT1 or SETD2 or KMT5A or EHMT2. MetaNetX MNXR101259.
- H+ + histone-N6-methyl-L-lysine + SAH <-> histone-L-lysine + SAM in the nucleus. S-Adenosyl-L-methionine:histone-L-lysine N6-methyltransferase (EC 2.1.1.354), encoded by (KMT2C and KMT2B) or (KMT2C and KMT2D) or SETD1A or SUV39H1 or DOT1L or EZH2 or EZH1 or NSD2 or KMT5B or ASH1L or KMT2A or KMT5C or SETDB2 or SETD1B or SETDB1 or SETD7 or NSD3 or SUV39H2 or NSD1 or SETMAR or EHMT1 or SETD2 or KMT5A or SMYD3 or EHMT2. KEGG R03938; MetaNetX MNXR148465.
- histone-N6-methyl-L-lysine + SAM -> [protein]-N6,N6-dimethyl-L-lysine + H+ + SAH in the nucleus. [histone H3]-lysine(4) N-trimethyltransferase (histone-N6-methyl-L-lysine) (EC 2.1.1.354), encoded by (KMT2C and KMT2B) or (KMT2C and KMT2D) or SETD1A or SUV39H1 or DOT1L or EZH2 or EZH1 or NSD2 or KMT5B or ASH1L or KMT2A or KMT5C or SETDB2 or SETD1B or SETDB1 or SETD7 or NSD3 or SUV39H2 or NSD1 or SETMAR or EHMT1 or SETD2 or KMT5A or EHMT2. MetaNetX MNXR101260.
- [protein]-N6,N6-dimethyl-L-lysine + SAM -> [protein]-N6,N6,N6-trimethyl-L-lysine + H+ + SAH in the nucleus. S-adenosyl-L-methionine:cytochrome-c-L-lysine N6-methyltransferase (EC 2.1.1.354), encoded by (KMT2C and KMT2B) or (KMT2C and KMT2D) or SETD1A or SUV39H1 or DOT1L or EZH2 or EZH1 or NSD2 or KMT5B or ASH1L or KMT2A or KMT5C or SETDB2 or SETD1B or SETDB1 or SETD7 or NSD3 or SUV39H2 or NSD1 or SETMAR or EHMT1 or SETD2 or KMT5A or EHMT2. KEGG R04867; MetaNetX MNXR145480.
- [protein]-N6,N6,N6-trimethyl-L-lysine + H2O -> [protein] + N6,N6,N6-trimethyl-L-lysine in the endoplasmic reticulum. release of N6,N6,N6-trimethyl-L-lysine from protein (EC 3.4.-.-), no gene assigned. MetaNetX MNXR103039. TML release by lysosomal/proteasomal degradation (PMID:11802770); no specific protease, no GPR.
- 2-oxoadipate + H+ + NADH <-> NAD+ + 2-hydroxyadipic acid in the cytosol. Hydroxylation of 2-Oxoadipate (EC 1.1.1.172), no gene assigned. PMID 21962087. Rhea 14793; KEGG R01932; MetaNetX MNXR107238.
- H2O + Acetyl-L-Lysine <-> acetate + lysine in the cytosol. Hydrolysis of Acetyl-Lysine (EC 3.5.1.17), no gene assigned. PMID 21962087. Rhea 28598; MetaNetX MNXR189468.
- [protein] + lysine -> [protein]-L-lysine + H2O in the cytosol. [protein] to [protein]-L-lysine conversion, no gene assigned.
- [protein]-L-lysine + SAM -> [protein]-N6-methyl-L-lysine + H+ + SAH in the cytosol. [histone H3]-lysine(4) N-trimethyltransferase ([protein]-L-lysine to [protein]-N6-methyl-L-lysine) (EC 2.1.1.354), encoded by (KMT2C and KMT2B) or (KMT2C and KMT2D) or SETD1A or SUV39H1 or DOT1L or NSD2 or KMT5B or ASH1L or KMT2A or KMT5C or SETDB2 or SETD1B or SETDB1 or SETD7 or NSD3 or SUV39H2 or NSD1 or SETMAR or EHMT1 or SETD2 or KMT5A or SMYD3 or EHMT2. KEGG R03875.
- [protein]-N6-methyl-L-lysine + SAM -> [protein]-N6,N6-dimethyl-L-lysine + H+ + SAH in the cytosol. S-adenosyl-L-methionine:cytochrome-c-L-lysine N6-methyltransferase (EC 2.1.1.354), encoded by (KMT2C and KMT2B) or (KMT2C and KMT2D) or SETD1A or SUV39H1 or DOT1L or NSD2 or KMT5B or ASH1L or KMT2A or KMT5C or SETDB2 or SETD1B or SETDB1 or SETD7 or NSD3 or SUV39H2 or NSD1 or SETMAR or EHMT1 or SETD2 or KMT5A or SMYD3 or EHMT2. KEGG R04866; MetaNetX MNXR149013.
- [protein]-N6,N6-dimethyl-L-lysine + SAM -> [protein]-N6,N6,N6-trimethyl-L-lysine + H+ + SAH in the cytosol. S-adenosyl-L-methionine:cytochrome-c-L-lysine N6-methyltransferase (EC 2.1.1.354), encoded by (KMT2C and KMT2B) or (KMT2C and KMT2D) or SETD1A or SUV39H1 or DOT1L or NSD2 or KMT5B or ASH1L or KMT2A or KMT5C or SETDB2 or SETD1B or SETDB1 or SETD7 or NSD3 or SUV39H2 or NSD1 or SETMAR or EHMT1 or SETD2 or KMT5A or SMYD3 or EHMT2. KEGG R04867; MetaNetX MNXR145480.
- [protein]-N6,N6,N6-trimethyl-L-lysine + H2O -> [protein] + N6,N6,N6-trimethyl-L-lysine in the cytosol. release of N6,N6,N6-trimethyl-L-lysine from protein (EC 3.4.-.-), no gene assigned. KEGG R04313. TML release by lysosomal/proteasomal degradation (PMID:11802770); no specific protease, no GPR.
- carbamoyl-phosphate + lysine <-> H+ + Pi + Homocitrulline in the cytosol. Formation of Homocitrulline (EC 2.1.3.8), no gene assigned. PMID 21962087. Rhea 17121; KEGG R01396; MetaNetX MNXR189113.
- acetyl-CoA + lysine -> CoA + H+ + Acetyl-L-Lysine in the mitochondria. Acetylation of Lysine, no gene assigned. PMID 21962087. MetaNetX MNXR159485.
- AKG + H+ + lysine + NADPH -> H2O + NADP+ + saccharopine in the mitochondria. N6-(L-1,3-Dicarboxypropyl)-L-lysine:NADP+ oxidoreductase (L-lysine-forming) (EC 1.5.1.8), encoded by AASS. Rhea 19373; KEGG R00716; MetaNetX MNXR188818.
- H2O + NAD+ + saccharopine -> 2-aminoadipate 6-semialdehyde + glutamate + H+ + NADH in the mitochondria. N6-(L-1,3-Dicarboxypropyl)-L-lysine:NAD+ oxidoreductase (EC 1.5.1.9), encoded by AASS or SCCPDH. PMID 235294, 4774398. KEGG R02313; MetaNetX MNXR146786.
- 2-aminoadipate 6-semialdehyde + H2O + NAD+ -> 2 H+ + L-2-aminoadipate + NADH in the mitochondria. L-2-aminoadipate-6-semialdehyde:NAD+ 6-oxidoreductase (EC 1.2.1.31), encoded by ALDH7A1. KEGG R03102; MetaNetX MNXR151528.
- 2-oxoadipate + glutamate <-> AKG + L-2-aminoadipate in the mitochondria. L-2-aminoadipate:2-oxoglutarate aminotransferase (EC 2.6.1.39), encoded by AADAT. PMID 8087205. KEGG R01939; MetaNetX MNXR95160.
- AKG + N6,N6,N6-trimethyl-L-lysine + O2 -> 3-hydroxy-N6,N6,N6-trimethyl-L-lysine + CO2 + succinate in the mitochondria. trimethyllysine dioxygenase (N6,N6,N6-trimethyl-L-lysine) (EC 1.14.11.8), encoded by TMLHE. KEGG R03451; MetaNetX MNXR104899.
- 3-hydroxy-N6,N6,N6-trimethyl-L-lysine -> 4-trimethylammoniobutanal + glycine in the mitochondria. Glycine Hydroxymethyltransferase, Mitochondrial (EC 2.1.2.1), encoded by SHMT2. PMID 627563. MetaNetX MNXR100143.
- H2O + NADP+ + saccharopine -> 2-aminoadipate 6-semialdehyde + glutamate + H+ + NADPH in the mitochondria. N6-(L-1,3-Dicarboxypropyl)-L-lysine:NADP+ oxidoreductase (EC 1.5.1.10), encoded by AASS. PMID 2117549. KEGG R02315; MetaNetX MNXR146359.
- lipoamide + 2-(4-carboxy-1-hydroxybutyl)thiamine diphosphate -> S-glutaryldihydrolipoamide + thiamin-PP in the mitochondria. 2-oxoadipate dehydrogenase (glutaryl-transferring) (EC 1.2.4.2), encoded by (OGDH and DLST) or (DHTKD1 and DLST). PMID 28757203, 32160276. KEGG R13167.
- CoA + S-glutaryldihydrolipoamide -> dihydrolipoamide + glutaryl-CoA in the mitochondria. Glutaryl-CoA:dihydrolipoamide S-succinyltransferase (EC 2.3.1.61), encoded by DLST. PMID 9620315, 28757203, 32160276. KEGG R02571; MetaNetX MNXR145033.
- FAD + glutaryl-CoA -> FADH2 + trans-delta-2-glutaryl-CoA in the mitochondria. glutaryl-CoA to trans-delta-2-glutaryl-CoA conversion, no gene assigned. PMID 16573641, 18348873, 16111821. https://www.springer.com/gp/book/9789400957800
- H2O + trans-delta-2-glutaryl-CoA -> 3-hydroxy-glutaryl-CoA in the mitochondria. AU RNA binding methylglutaconyl-CoA hydratase (trans-delta-2-glutaryl-CoA) (EC 4.2.1.-), encoded by AUH. PMID 16573641, 18348873, 16111821. Rhea 68458. https://www.springer.com/gp/book/9789400957800
- H2O + 3-hydroxy-glutaryl-CoA -> CoA + H+ + 3-Hydroxy-Glutarate in the mitochondria. Formation of 3-Hydroxy-Glutarate, no gene assigned. PMID 16573641, 18348873, 16111821. https://www.springer.com/gp/book/9789400957800
- FAD + glutaryl-CoA -> FADH2 + glutaconyl-CoA in the mitochondria. Formation of glutaconyl-CoA, no gene assigned. PMID 16573641, 18348873, 16111821, 15922108. MetaNetX MNXR204955. https://www.springer.com/gp/book/9789400957800
- H2O + glutaconyl-CoA -> CoA + H+ + Glutaconate in the mitochondria. Formation of Glutaconic Acid, no gene assigned. PMID 16573641, 18348873, 16111821, 15922108. MetaNetX MNXR204956. https://www.springer.com/gp/book/9789400957800
- 2-oxoadipate + H+ + thiamin-PP -> CO2 + 2-(4-carboxy-1-hydroxybutyl)thiamine diphosphate in the mitochondria. 2-oxoadipate decarboxylation (EC 1.2.4.-), encoded by OGDH or DHTKD1. PMID 29752936. KEGG R13166.

Subsystem: Lysine metabolism